IMP biosynthesis via de novo pathway in Xylella fastidiosa (strain 9a5c)

Class: Purine metabolism

Sub-pathway: 5-amino-1-(5-phospho-D-ribosyl)imidazole from N(2)-formyl-N(1)-(5-phospho-D-ribosyl)glycinamide
Step 1 of 2: Phosphoribosylformylglycinamidine synthase, gene purL (XF_1423), UniProt Q9PDF6, EC 6.3.5.3
  N(2)-formyl-N(1)-(5-phospho-beta-D-ribosyl)glycinamide + L-glutamine + ATP + H2O = 2-formamido-N(1)-(5-O-phospho-beta-D-ribosyl)acetamidine + L-glutamate + ADP + phosphate + H(+) [RHEA:17129]
  Location: Cytoplasm
  Evidence for the pathway: by sequence model
Step 2 of 2: Phosphoribosylformylglycinamidine cyclo-ligase, gene purM (XF_0587), UniProt Q9PFS0, EC 6.3.3.1
  2-formamido-N(1)-(5-O-phospho-beta-D-ribosyl)acetamidine + ATP = 5-amino-1-(5-phospho-beta-D-ribosyl)imidazole + ADP + phosphate + H(+) [RHEA:23032]
  Location: Cytoplasm
  Evidence for the pathway: by sequence model

Sub-pathway: 5-amino-1-(5-phospho-D-ribosyl)imidazole-4-carboxamide from 5-amino-1-(5-phospho-D-ribosyl)imidazole-4-carboxylate
Step 1 of 2: Phosphoribosylaminoimidazole-succinocarboxamide synthase, gene purC (XF_0205), UniProt Q9PGU3, EC 6.3.2.6
  5-amino-1-(5-phospho-D-ribosyl)imidazole-4-carboxylate + L-aspartate + ATP = (2S)-2-[5-amino-1-(5-phospho-beta-D-ribosyl)imidazole-4-carboxamido]succinate + ADP + phosphate + 2 H(+) [RHEA:22628]
  Evidence for the pathway: by sequence model

Sub-pathway: 5-formamido-1-(5-phospho-D-ribosyl)imidazole-4-carboxamide from 5-amino-1-(5-phospho-D-ribosyl)imidazole-4-carboxamide (10-formyl THF route)
Step 1 of 1: Bifunctional purine biosynthesis protein PurH, gene purH (XF_1975), UniProt Q9PC10, EC 2.1.2.3, 3.5.4.10
  (6R)-10-formyltetrahydrofolate + 5-amino-1-(5-phospho-beta-D-ribosyl)imidazole-4-carboxamide = 5-formamido-1-(5-phospho-D-ribosyl)imidazole-4-carboxamide + (6S)-5,6,7,8-tetrahydrofolate [RHEA:22192]
  IMP + H2O = 5-formamido-1-(5-phospho-D-ribosyl)imidazole-4-carboxamide [RHEA:18445]
  Evidence for the pathway: by sequence model

Sub-pathway: IMP from 5-formamido-1-(5-phospho-D-ribosyl)imidazole-4-carboxamide
Step 1 of 1: Bifunctional purine biosynthesis protein PurH, gene purH (XF_1975), UniProt Q9PC10, EC 2.1.2.3, 3.5.4.10
  (6R)-10-formyltetrahydrofolate + 5-amino-1-(5-phospho-beta-D-ribosyl)imidazole-4-carboxamide = 5-formamido-1-(5-phospho-D-ribosyl)imidazole-4-carboxamide + (6S)-5,6,7,8-tetrahydrofolate [RHEA:22192]
  IMP + H2O = 5-formamido-1-(5-phospho-D-ribosyl)imidazole-4-carboxamide [RHEA:18445]
  Evidence for the pathway: by sequence model

Sub-pathway: N(1)-(5-phospho-D-ribosyl)glycinamide from 5-phospho-alpha-D-ribose 1-diphosphate
Step 2 of 2: Phosphoribosylamine--glycine ligase, gene purD (XF_1976), UniProt Q9PC09, EC 6.3.4.13
  5-phospho-beta-D-ribosylamine + glycine + ATP = N(1)-(5-phospho-beta-D-ribosyl)glycinamide + ADP + phosphate + H(+) [RHEA:17453]
  Cofactors: Mg(2+), Mn(2+)
  Evidence for the pathway: by sequence model
